Nitrates (part 3 of 10)
Mus musculus, Comparative Toxicogenomics Database, MeSH D009566

- [Particulate Matter results in increased abundance of Nitrates] which results in increased expression of DHX57 mRNA (PMID 35964746)
- [Particulate Matter results in increased abundance of Nitrates] which results in increased expression of DHX8 mRNA (PMID 35964746)
- [Particulate Matter results in increased abundance of Nitrates] which results in increased expression of DLAT mRNA (PMID 35964746)
- [Particulate Matter results in increased abundance of Nitrates] which results in increased expression of DLGAP4 mRNA (PMID 35964746)
- [Particulate Matter results in increased abundance of Nitrates] which results in increased expression of DMAC1 mRNA (PMID 35964746)
- [Particulate Matter results in increased abundance of Nitrates] which results in increased expression of DNAJA1 mRNA (PMID 35964746)
- [Particulate Matter results in increased abundance of Nitrates] which results in increased expression of DNAJA2 mRNA (PMID 35964746)
- [Particulate Matter results in increased abundance of Nitrates] which results in increased expression of DNAJA3 mRNA (PMID 35964746)
- [Particulate Matter results in increased abundance of Nitrates] which results in increased expression of DNAJB1 mRNA (PMID 35964746)
- [Particulate Matter results in increased abundance of Nitrates] which results in increased expression of DNAJB11 mRNA (PMID 35964746)
- [Particulate Matter results in increased abundance of Nitrates] which results in increased expression of DNAJC14 mRNA (PMID 35964746)
- [Particulate Matter results in increased abundance of Nitrates] which results in increased expression of DNAJC2 mRNA (PMID 35964746)
- [Particulate Matter results in increased abundance of Nitrates] which results in increased expression of DNAJC7 mRNA (PMID 35964746)
- [Particulate Matter results in increased abundance of Nitrates] which results in increased expression of DNAJC9 mRNA (PMID 35964746)
- [Particulate Matter results in increased abundance of Nitrates] which results in increased expression of DNASE1L1 mRNA (PMID 35964746)
- [Particulate Matter results in increased abundance of Nitrates] which results in increased expression of DNLZ mRNA (PMID 35964746)
- [Particulate Matter results in increased abundance of Nitrates] which results in increased expression of DNM1L mRNA (PMID 35964746)
- [Particulate Matter results in increased abundance of Nitrates] which results in increased expression of DOCK10 mRNA (PMID 35964746)
- [Particulate Matter results in increased abundance of Nitrates] which results in increased expression of DOCK11 mRNA (PMID 35964746)
- [Particulate Matter results in increased abundance of Nitrates] which results in increased expression of DOHH mRNA (PMID 35964746)
- [Particulate Matter results in increased abundance of Nitrates] which results in increased expression of DOK1 mRNA (PMID 35964746)
- [Particulate Matter results in increased abundance of Nitrates] which results in increased expression of DOK3 mRNA (PMID 35964746)
- [Particulate Matter results in increased abundance of Nitrates] which results in increased expression of DPAGT1 mRNA (PMID 35964746)
- [Particulate Matter results in increased abundance of Nitrates] which results in increased expression of DPF2 mRNA (PMID 35964746)
- [Particulate Matter results in increased abundance of Nitrates] which results in increased expression of DPM2 mRNA (PMID 35964746)
- [Particulate Matter results in increased abundance of Nitrates] which results in increased expression of DPM3 mRNA (PMID 35964746)
- [Particulate Matter results in increased abundance of Nitrates] which results in increased expression of DPP3 mRNA (PMID 35964746)
- [Particulate Matter results in increased abundance of Nitrates] which results in increased expression of DPY30 mRNA (PMID 35964746)
- [Particulate Matter results in increased abundance of Nitrates] which results in increased expression of DR1 mRNA (PMID 35964746)
- [Particulate Matter results in increased abundance of Nitrates] which results in increased expression of DRAP1 mRNA (PMID 35964746)
- [Particulate Matter results in increased abundance of Nitrates] which results in increased expression of DRAXIN mRNA (PMID 35964746)
- [Particulate Matter results in increased abundance of Nitrates] which results in increased expression of DSTN mRNA (PMID 35964746)
- [Particulate Matter results in increased abundance of Nitrates] which results in increased expression of DTD1 mRNA (PMID 35964746)
- [Particulate Matter results in increased abundance of Nitrates] which results in increased expression of DTNBP1 mRNA (PMID 35964746)
- [Particulate Matter results in increased abundance of Nitrates] which results in increased expression of DTX1 mRNA (PMID 35964746)
- [Particulate Matter results in increased abundance of Nitrates] which results in increased expression of DUS3L mRNA (PMID 35964746)
- [Particulate Matter results in increased abundance of Nitrates] which results in increased expression of DUSP23 mRNA (PMID 35964746)
- [Particulate Matter results in increased abundance of Nitrates] which results in increased expression of DUSP3 mRNA (PMID 35964746)
- [Particulate Matter results in increased abundance of Nitrates] which results in increased expression of DUSP7 mRNA (PMID 35964746)
- [Particulate Matter results in increased abundance of Nitrates] which results in increased expression of DUT mRNA (PMID 35964746)
- [Particulate Matter results in increased abundance of Nitrates] which results in increased expression of DYNC1LI2 mRNA (PMID 35964746)
- [Particulate Matter results in increased abundance of Nitrates] which results in increased expression of DYNLL2 mRNA (PMID 35964746)
- [Particulate Matter results in increased abundance of Nitrates] which results in increased expression of DYNLRB1 mRNA (PMID 35964746)
- [Particulate Matter results in increased abundance of Nitrates] which results in increased expression of E2F4 mRNA (PMID 35964746)
- [Particulate Matter results in increased abundance of Nitrates] which results in increased expression of E4F1 mRNA (PMID 35964746)
- [Particulate Matter results in increased abundance of Nitrates] which results in increased expression of ECD mRNA (PMID 35964746)
- [Particulate Matter results in increased abundance of Nitrates] which results in increased expression of ECH1 mRNA (PMID 35964746)
- [Particulate Matter results in increased abundance of Nitrates] which results in increased expression of ECI1 mRNA (PMID 35964746)
- [Particulate Matter results in increased abundance of Nitrates] which results in increased expression of ECI2 mRNA (PMID 35964746)
- [Particulate Matter results in increased abundance of Nitrates] which results in increased expression of EDC4 mRNA (PMID 35964746)
- [Particulate Matter results in increased abundance of Nitrates] which results in increased expression of EDEM1 mRNA (PMID 35964746)
- [Particulate Matter results in increased abundance of Nitrates] which results in increased expression of EDF1 mRNA (PMID 35964746)
- [Particulate Matter results in increased abundance of Nitrates] which results in increased expression of EEF1AKMT1 mRNA (PMID 35964746)
- [Particulate Matter results in increased abundance of Nitrates] which results in increased expression of EEF1G mRNA (PMID 35964746)
- [Particulate Matter results in increased abundance of Nitrates] which results in increased expression of EEFSEC mRNA (PMID 35964746)
- [Particulate Matter results in increased abundance of Nitrates] which results in increased expression of EFTUD2 mRNA (PMID 35964746)
- [Particulate Matter results in increased abundance of Nitrates] which results in increased expression of EHD3 mRNA (PMID 35964746)
- [Particulate Matter results in increased abundance of Nitrates] which results in increased expression of EHD4 mRNA (PMID 35964746)
- [Particulate Matter results in increased abundance of Nitrates] which results in increased expression of EHMT2 mRNA (PMID 35964746)
- [Particulate Matter results in increased abundance of Nitrates] which results in increased expression of EIF1AX mRNA (PMID 35964746)
- [Particulate Matter results in increased abundance of Nitrates] which results in increased expression of EIF1B mRNA (PMID 35964746)
- [Particulate Matter results in increased abundance of Nitrates] which results in increased expression of EIF2B4 mRNA (PMID 35964746)
- [Particulate Matter results in increased abundance of Nitrates] which results in increased expression of EIF2B5 mRNA (PMID 35964746)
- [Particulate Matter results in increased abundance of Nitrates] which results in increased expression of EIF3A mRNA (PMID 35964746)
- [Particulate Matter results in increased abundance of Nitrates] which results in increased expression of EIF3B mRNA (PMID 35964746)
- [Particulate Matter results in increased abundance of Nitrates] which results in increased expression of EIF3D mRNA (PMID 35964746)
- [Particulate Matter results in increased abundance of Nitrates] which results in increased expression of EIF3F mRNA (PMID 35964746)
- [Particulate Matter results in increased abundance of Nitrates] which results in increased expression of EIF3G mRNA (PMID 35964746)
- [Particulate Matter results in increased abundance of Nitrates] which results in increased expression of EIF3H mRNA (PMID 35964746)
- [Particulate Matter results in increased abundance of Nitrates] which results in increased expression of EIF3I mRNA (PMID 35964746)
- [Particulate Matter results in increased abundance of Nitrates] which results in increased expression of EIF3L mRNA (PMID 35964746)
- [Particulate Matter results in increased abundance of Nitrates] which results in increased expression of EIF4A3 mRNA (PMID 35964746)
- [Particulate Matter results in increased abundance of Nitrates] which results in increased expression of EIF4B mRNA (PMID 35964746)
- [Particulate Matter results in increased abundance of Nitrates] which results in increased expression of EIF4E mRNA (PMID 35964746)
- [Particulate Matter results in increased abundance of Nitrates] which results in increased expression of EIF4EBP1 mRNA (PMID 35964746)
- [Particulate Matter results in increased abundance of Nitrates] which results in increased expression of EIF4G1 mRNA (PMID 35964746)
- [Particulate Matter results in increased abundance of Nitrates] which results in increased expression of EIF4G2 mRNA (PMID 35964746)
- [Particulate Matter results in increased abundance of Nitrates] which results in increased expression of EIF4H mRNA (PMID 35964746)
- [Particulate Matter results in increased abundance of Nitrates] which results in increased expression of EIF5B mRNA (PMID 35964746)
- [Particulate Matter results in increased abundance of Nitrates] which results in increased expression of EIF6 mRNA (PMID 35964746)
- [Particulate Matter results in increased abundance of Nitrates] which results in increased expression of EIPR1 mRNA (PMID 35964746)
- [Particulate Matter results in increased abundance of Nitrates] which results in increased expression of ELAVL1 mRNA (PMID 35964746)
- [Particulate Matter results in increased abundance of Nitrates] which results in increased expression of ELK4 mRNA (PMID 35964746)
- [Particulate Matter results in increased abundance of Nitrates] which results in increased expression of ELOF1 mRNA (PMID 35964746)
- [Particulate Matter results in increased abundance of Nitrates] which results in increased expression of ELP2 mRNA (PMID 35964746)
- [Particulate Matter results in increased abundance of Nitrates] which results in increased expression of ELP3 mRNA (PMID 35964746)
- [Particulate Matter results in increased abundance of Nitrates] which results in increased expression of EMC10 mRNA (PMID 35964746)
- [Particulate Matter results in increased abundance of Nitrates] which results in increased expression of EMC3 mRNA (PMID 35964746)
- [Particulate Matter results in increased abundance of Nitrates] which results in increased expression of EMC4 mRNA (PMID 35964746)
- [Particulate Matter results in increased abundance of Nitrates] which results in increased expression of EMC6 mRNA (PMID 35964746)
- [Particulate Matter results in increased abundance of Nitrates] which results in increased expression of ENSA mRNA (PMID 35964746)
- [Particulate Matter results in increased abundance of Nitrates] which results in increased expression of EPB41L2 mRNA (PMID 35964746)
- [Particulate Matter results in increased abundance of Nitrates] which results in increased expression of EPHX1 mRNA (PMID 35964746)
- [Particulate Matter results in increased abundance of Nitrates] which results in increased expression of ERBIN mRNA (PMID 35964746)
- [Particulate Matter results in increased abundance of Nitrates] which results in increased expression of ERGIC1 mRNA (PMID 35964746)
- [Particulate Matter results in increased abundance of Nitrates] which results in increased expression of ERGIC3 mRNA (PMID 35964746)
- [Particulate Matter results in increased abundance of Nitrates] which results in increased expression of ERH mRNA (PMID 35964746)
- [Particulate Matter results in increased abundance of Nitrates] which results in increased expression of ERP29 mRNA (PMID 35964746)
- [Particulate Matter results in increased abundance of Nitrates] which results in increased expression of ESAM mRNA (PMID 35964746)
- [Particulate Matter results in increased abundance of Nitrates] which results in increased expression of ESD mRNA (PMID 35964746)
- [Particulate Matter results in increased abundance of Nitrates] which results in increased expression of ESRRA mRNA (PMID 35964746)
- [Particulate Matter results in increased abundance of Nitrates] which results in increased expression of ESS2 mRNA (PMID 35964746)
- [Particulate Matter results in increased abundance of Nitrates] which results in increased expression of ETFA mRNA (PMID 35964746)
- [Particulate Matter results in increased abundance of Nitrates] which results in increased expression of ETHE1 mRNA (PMID 35964746)
- [Particulate Matter results in increased abundance of Nitrates] which results in increased expression of EWSR1 mRNA (PMID 35964746)
- [Particulate Matter results in increased abundance of Nitrates] which results in increased expression of EXOC6 mRNA (PMID 35964746)
- [Particulate Matter results in increased abundance of Nitrates] which results in increased expression of EXOSC10 mRNA (PMID 35964746)
- [Particulate Matter results in increased abundance of Nitrates] which results in increased expression of EXOSC3 mRNA (PMID 35964746)
- [Particulate Matter results in increased abundance of Nitrates] which results in increased expression of EXOSC4 mRNA (PMID 35964746)
- [Particulate Matter results in increased abundance of Nitrates] which results in increased expression of EXOSC7 mRNA (PMID 35964746)
- [Particulate Matter results in increased abundance of Nitrates] which results in increased expression of EZH1 mRNA (PMID 35964746)
- [Particulate Matter results in increased abundance of Nitrates] which results in increased expression of EZR mRNA (PMID 35964746)
- [Particulate Matter results in increased abundance of Nitrates] which results in increased expression of F13A1 mRNA (PMID 35964746)
- [Particulate Matter results in increased abundance of Nitrates] which results in increased expression of F2RL2 mRNA (PMID 35964746)
- [Particulate Matter results in increased abundance of Nitrates] which results in increased expression of FAAP20 mRNA (PMID 35964746)
- [Particulate Matter results in increased abundance of Nitrates] which results in increased expression of FAM111A mRNA (PMID 35964746)
- [Particulate Matter results in increased abundance of Nitrates] which results in increased expression of FAM13B mRNA (PMID 35964746)
- [Particulate Matter results in increased abundance of Nitrates] which results in increased expression of FAM149B mRNA (PMID 35964746)
- [Particulate Matter results in increased abundance of Nitrates] which results in increased expression of FAM168B mRNA (PMID 35964746)
- [Particulate Matter results in increased abundance of Nitrates] which results in increased expression of FAM174B mRNA (PMID 35964746)
- [Particulate Matter results in increased abundance of Nitrates] which results in increased expression of FAM174C mRNA (PMID 35964746)
- [Particulate Matter results in increased abundance of Nitrates] which results in increased expression of FAM219B mRNA (PMID 35964746)
- [Particulate Matter results in increased abundance of Nitrates] which results in increased expression of FAM3A mRNA (PMID 35964746)
- [Particulate Matter results in increased abundance of Nitrates] which results in increased expression of FAM3C mRNA (PMID 35964746)
- [Particulate Matter results in increased abundance of Nitrates] which results in increased expression of FAM43A mRNA (PMID 35964746)
- [Particulate Matter results in increased abundance of Nitrates] which results in increased expression of FAM50A mRNA (PMID 35964746)
- [Particulate Matter results in increased abundance of Nitrates] which results in increased expression of FAM98B mRNA (PMID 35964746)
- [Particulate Matter results in increased abundance of Nitrates] which results in increased expression of FAR1 mRNA (PMID 35964746)
- [Particulate Matter results in increased abundance of Nitrates] which results in increased expression of FARSA mRNA (PMID 35964746)
- [Particulate Matter results in increased abundance of Nitrates] which results in increased expression of FARSB mRNA (PMID 35964746)
- [Particulate Matter results in increased abundance of Nitrates] which results in increased expression of FASN mRNA (PMID 35964746)
- [Particulate Matter results in increased abundance of Nitrates] which results in increased expression of FAU mRNA (PMID 35964746)
- [Particulate Matter results in increased abundance of Nitrates] which results in increased expression of FBL mRNA (PMID 35964746)
- [Particulate Matter results in increased abundance of Nitrates] which results in increased expression of FBRS mRNA (PMID 35964746)
- [Particulate Matter results in increased abundance of Nitrates] which results in increased expression of FBXL14 mRNA (PMID 35964746)
- [Particulate Matter results in increased abundance of Nitrates] which results in increased expression of FBXL8 mRNA (PMID 35964746)
- [Particulate Matter results in increased abundance of Nitrates] which results in increased expression of FBXO22 mRNA (PMID 35964746)
- [Particulate Matter results in increased abundance of Nitrates] which results in increased expression of FBXO25 mRNA (PMID 35964746)
- [Particulate Matter results in increased abundance of Nitrates] which results in increased expression of FBXO6 mRNA (PMID 35964746)
- [Particulate Matter results in increased abundance of Nitrates] which results in increased expression of FBXW5 mRNA (PMID 35964746)
- [Particulate Matter results in increased abundance of Nitrates] which results in increased expression of FCER2A mRNA (PMID 35964746)
- [Particulate Matter results in increased abundance of Nitrates] which results in increased expression of FCF1 mRNA (PMID 35964746)
- [Particulate Matter results in increased abundance of Nitrates] which results in increased expression of FCGR2B mRNA (PMID 35964746)
- [Particulate Matter results in increased abundance of Nitrates] which results in increased expression of FCHO1 mRNA (PMID 35964746)
- [Particulate Matter results in increased abundance of Nitrates] which results in increased expression of FCHSD2 mRNA (PMID 35964746)
- [Particulate Matter results in increased abundance of Nitrates] which results in increased expression of FCMR mRNA (PMID 35964746)
- [Particulate Matter results in increased abundance of Nitrates] which results in increased expression of FCRL1 mRNA (PMID 35964746)
- [Particulate Matter results in increased abundance of Nitrates] which results in increased expression of FCRLA mRNA (PMID 35964746)
- [Particulate Matter results in increased abundance of Nitrates] which results in increased expression of FEM1A mRNA (PMID 35964746)
- [Particulate Matter results in increased abundance of Nitrates] which results in increased expression of FERMT3 mRNA (PMID 35964746)
- [Particulate Matter results in increased abundance of Nitrates] which results in increased expression of FEZ2 mRNA (PMID 35964746)
- [Particulate Matter results in increased abundance of Nitrates] which results in increased expression of FGD2 mRNA (PMID 35964746)
- [Particulate Matter results in increased abundance of Nitrates] which results in increased expression of FGD3 mRNA (PMID 35964746)
- [Particulate Matter results in increased abundance of Nitrates] which results in increased expression of FH1 mRNA (PMID 35964746)
- [Particulate Matter results in increased abundance of Nitrates] which results in increased expression of FHL1 mRNA (PMID 35964746)
- [Particulate Matter results in increased abundance of Nitrates] which results in increased expression of FHL3 mRNA (PMID 35964746)
- [Particulate Matter results in increased abundance of Nitrates] which results in increased expression of FILIP1L mRNA (PMID 35964746)
- [Particulate Matter results in increased abundance of Nitrates] which results in increased expression of FIP1L1 mRNA (PMID 35964746)
- [Particulate Matter results in increased abundance of Nitrates] which results in increased expression of FIZ1 mRNA (PMID 35964746)
- [Particulate Matter results in increased abundance of Nitrates] which results in increased expression of FKBP15 mRNA (PMID 35964746)
- [Particulate Matter results in increased abundance of Nitrates] which results in increased expression of FKBP1A mRNA (PMID 35964746)
- [Particulate Matter results in increased abundance of Nitrates] which results in increased expression of FKBP4 mRNA (PMID 35964746)
- [Particulate Matter results in increased abundance of Nitrates] which results in increased expression of FKBP8 mRNA (PMID 35964746)
- [Particulate Matter results in increased abundance of Nitrates] which results in increased expression of FKRP mRNA (PMID 35964746)
- [Particulate Matter results in increased abundance of Nitrates] which results in increased expression of FLII mRNA (PMID 35964746)
- [Particulate Matter results in increased abundance of Nitrates] which results in increased expression of FLNA mRNA (PMID 35964746)
- [Particulate Matter results in increased abundance of Nitrates] which results in increased expression of FMC1 mRNA (PMID 35964746)
- [Particulate Matter results in increased abundance of Nitrates] which results in increased expression of FMNL3 mRNA (PMID 35964746)
- [Particulate Matter results in increased abundance of Nitrates] which results in increased expression of FNBP1 mRNA (PMID 35964746)
- [Particulate Matter results in increased abundance of Nitrates] which results in increased expression of FNTA mRNA (PMID 35964746)
- [Particulate Matter results in increased abundance of Nitrates] which results in increased expression of FOXK2 mRNA (PMID 35964746)
- [Particulate Matter results in increased abundance of Nitrates] which results in increased expression of FOXP4 mRNA (PMID 35964746)
- [Particulate Matter results in increased abundance of Nitrates] which results in increased expression of FSAF1 mRNA (PMID 35964746)
- [Particulate Matter results in increased abundance of Nitrates] which results in increased expression of FTSJ3 mRNA (PMID 35964746)
- [Particulate Matter results in increased abundance of Nitrates] which results in increased expression of FUCA1 mRNA (PMID 35964746)
- [Particulate Matter results in increased abundance of Nitrates] which results in increased expression of FUNDC1 mRNA (PMID 35964746)
- [Particulate Matter results in increased abundance of Nitrates] which results in increased expression of FUZ mRNA (PMID 35964746)
- [Particulate Matter results in increased abundance of Nitrates] which results in increased expression of FXR2 mRNA (PMID 35964746)
- [Particulate Matter results in increased abundance of Nitrates] which results in increased expression of FYN mRNA (PMID 35964746)
- [Particulate Matter results in increased abundance of Nitrates] which results in increased expression of G3BP1 mRNA (PMID 35964746)
- [Particulate Matter results in increased abundance of Nitrates] which results in increased expression of G6PC3 mRNA (PMID 35964746)
- [Particulate Matter results in increased abundance of Nitrates] which results in increased expression of GAA mRNA (PMID 35964746)
- [Particulate Matter results in increased abundance of Nitrates] which results in increased expression of GABARAPL1 mRNA (PMID 35964746)
- [Particulate Matter results in increased abundance of Nitrates] which results in increased expression of GADD45G mRNA (PMID 35964746)
- [Particulate Matter results in increased abundance of Nitrates] which results in increased expression of GAK mRNA (PMID 35964746)
- [Particulate Matter results in increased abundance of Nitrates] which results in increased expression of GALK1 mRNA (PMID 35964746)
- [Particulate Matter results in increased abundance of Nitrates] which results in increased expression of GALNS mRNA (PMID 35964746)
- [Particulate Matter results in increased abundance of Nitrates] which results in increased expression of GANAB mRNA (PMID 35964746)
- [Particulate Matter results in increased abundance of Nitrates] which results in increased expression of GAR1 mRNA (PMID 35964746)
- [Particulate Matter results in increased abundance of Nitrates] which results in increased expression of GARS1 mRNA (PMID 35964746)
- [Particulate Matter results in increased abundance of Nitrates] which results in increased expression of GART mRNA (PMID 35964746)
- [Particulate Matter results in increased abundance of Nitrates] which results in increased expression of GAS2L1 mRNA (PMID 35964746)
- [Particulate Matter results in increased abundance of Nitrates] which results in increased expression of GATAD1 mRNA (PMID 35964746)
- [Particulate Matter results in increased abundance of Nitrates] which results in increased expression of GATC mRNA (PMID 35964746)
- [Particulate Matter results in increased abundance of Nitrates] which results in increased expression of GATD1 mRNA (PMID 35964746)
- [Particulate Matter results in increased abundance of Nitrates] which results in increased expression of GATD3A mRNA (PMID 35964746)
- [Particulate Matter results in increased abundance of Nitrates] which results in increased expression of GBF1 mRNA (PMID 35964746)
- [Particulate Matter results in increased abundance of Nitrates] which results in increased expression of GBP3 mRNA (PMID 35964746)
- [Particulate Matter results in increased abundance of Nitrates] which results in increased expression of GBP9 mRNA (PMID 35964746)
- [Particulate Matter results in increased abundance of Nitrates] which results in increased expression of GCHFR mRNA (PMID 35964746)
- [Particulate Matter results in increased abundance of Nitrates] which results in increased expression of GDE1 mRNA (PMID 35964746)
- [Particulate Matter results in increased abundance of Nitrates] which results in increased expression of GDI2 mRNA (PMID 35964746)
- [Particulate Matter results in increased abundance of Nitrates] which results in increased expression of GEMIN7 mRNA (PMID 35964746)
- [Particulate Matter results in increased abundance of Nitrates] which results in increased expression of GET4 mRNA (PMID 35964746)
- [Particulate Matter results in increased abundance of Nitrates] which results in increased expression of GFER mRNA (PMID 35964746)
- [Particulate Matter results in increased abundance of Nitrates] which results in increased expression of GFUS mRNA (PMID 35964746)
- [Particulate Matter results in increased abundance of Nitrates] which results in increased expression of GGA1 mRNA (PMID 35964746)
- [Particulate Matter results in increased abundance of Nitrates] which results in increased expression of GGA2 mRNA (PMID 35964746)
- [Particulate Matter results in increased abundance of Nitrates] which results in increased expression of GIGYF1 mRNA (PMID 35964746)
- [Particulate Matter results in increased abundance of Nitrates] which results in increased expression of GIMAP1 mRNA (PMID 35964746)
- [Particulate Matter results in increased abundance of Nitrates] which results in increased expression of GIMAP4 mRNA (PMID 35964746)
- [Particulate Matter results in increased abundance of Nitrates] which results in increased expression of GIMAP5 mRNA (PMID 35964746)
- [Particulate Matter results in increased abundance of Nitrates] which results in increased expression of GIMAP6 mRNA (PMID 35964746)
- [Particulate Matter results in increased abundance of Nitrates] which results in increased expression of GIMAP7 mRNA (PMID 35964746)
- [Particulate Matter results in increased abundance of Nitrates] which results in increased expression of GIMAP8 mRNA (PMID 35964746)
